Pathway figure: Smad3 in TGFB–mediated proapoptotic transcriptional responses
Paper: Roles of Smad3 in TGF-β Signaling During Carcinogenesis. Caroline Millet, et al. Crit Rev Eukaryot Gene Expr. ;17(4):281-293. PMC2639747, F2
Automatic matches of the figure's words to Homo sapiens gene names (unchecked): MTOR, GADD45B, BCL2
Automatic matches of the figure's words to Mus musculus gene names (unchecked): Mtor, Gadd45b, Bcl2

Caption: Mechanisms of Smad3 in TGF-β–mediated proapoptotic transcriptional responses. An activated Smad3/4 complex is required in the nucleus to activate the transcription of GADD45 (along with FOXO) and Bim or DAPK and to repress Bcl-2. p38 MAPK is likely involved in the repression of Bcl-2, but the mechanism is not clear. Three mechanisms have been reported for the PI3K/Akt pathway to dampen the proapoptotic signaling of Smad3: Akt can sequester Smad3 in the cytoplasm by the binding of Smad3, activity of Smad3 can be inhibited by mTOR, or Akt may inhibit FOXO by sequestering it from participating in Smad3-mediated transcription of GADD45.
